MNXR172758: prostaglandin-I synthase

Reaction: PGIS + 1-phenylimidazole = Enzyme-ligand complex
Not balanced or not checked.
Compounds:
- PGIS (MNXM1100146; sabiorkM:30974)
- 1-phenylimidazole (MNXM819658; chebi:232094), C9H8N2, charge 0, SMILES C1=CC=C(N2C=CN=C2)C=C1
- Enzyme-ligand complex (MNXM162296; sabiorkM:29030)
EC numbers: 5.3.99.4 (prostaglandin-I synthase)

The same reaction in each source database:
- SABIO-RK 14956: 1-Phenylimidazole + PGIS = Enzyme-ligand complex
